HA-modified zinc-copper bimetallic peroxide (ZCPO@HA) nanoparticles release Zn2+ and Cu2+ in the weakly acidic TME, effectively inducing both ferroptosis and cuproptosis
Engineering Inorganic Nanoparticles to Induce Cuproptosis: A New Strategy for Cancer Therapy. Zhenxing Jiang, et al. Pharmaceutics. 2025 Nov;17(11). PMC12655319, F4

HA-modified zinc-copper bimetallic peroxide (ZCPO@HA) nanoparticles release Zn2+ and Cu2+ in the weakly acidic TME, effectively inducing both ferroptosis and cuproptosis. The resulting ICD releases damage-associated molecular patterns (DAMPs), activating adaptive antitumor immunity. Concurrently, mitochondrial damage promotes the release of mitochondrial DNA, which activates the cGAS-STING pathway and initiates innate immune responses. With the assistance of anti-PD-1, these nanoparticles leverage this synergistic immunotherapeutic effect to potently suppress tumor growth and metastasis. Reproduced with permission from [121]

Candidate Homo sapiens genes, from OCR of the figure and alias matching: LPO, GPX4, CGAS, DLAT, FDX1, TBK1, LIAS, IRF3, CD4, HMGB1
